Evl (MGI:MGI:1194884)
Organism: Mus musculus
Type: Gene Ontology causal activity model

Annotated activities:
- Evl acts causally upstream of or within cellular response to type II interferon [direct assay: PMID 19144319]
- Evl has protein binding [physical interaction: PMID 24076653]
- Evl has protein binding; input Dnmbp [physical interaction: PMID 14506234]
- Evl has protein binding; input Raph1; occurs in CNS neuron (sensu Vertebrata); occurs in cerebral cortex [physical interaction: PMID 20417104]
Other statements:
- Evl (located in phagocytic vesicle) [direct assay: PMID 19144319]